MNXR181810: aldehyde dehydrogenase [NAD(P)+]

Reaction: (13Z)-docosenoate (MNXM11520) + NADPH (MNXM738702) = docosanal (MNXM17381) + NADP(+) (MNXM5) + H2O (WATER)
Not balanced or not checked.
EC numbers: 1.2.1.5 (aldehyde dehydrogenase [NAD(P)(+)])

The same reaction in each source database:
- ModelSEED rxn36493 (aldehyde dehydrogenase [NAD(P)+]; ALDEHYDE-DEHYDROGENASE-NADORNOP+-RXN.c.metaexp.CPD-14292_CPD-7879_NADP_NADPH; ALDH; aldehyde:NAD(P)+ oxidoreductase): H2O + NADP + docosanal = NADPH + 4 H+ + Erucic acid
